Larocque2014 - Clostridium metabolic network reconstruction (BioModels MODEL1407050000): Exchange
Organism: Clostridioides difficile 630
61 reactions.

Boundary reactions, boundary, leaves the system: Ca2+; L-tyrosine; chorismate; L-phenylalanine; D-fructose; L-serine; L-cysteine; adenosine; deoxycytidine; mannitol; D-Tagaturonate; K+; sulfite; choline; uridine; uracil; beta-D-glucose; nicotinate; L-arginine; UDP-N-acetylglucosamine-enolpyruvate; hypoxanthine; L-methionine; thiamin; L-proline; L-aspartate; riboflavin; bicarbonate; H+; L-valine; 4-aminobenzoate; thymidine; (R)-pantothenate; deoxyadenosine; sn-glycerol-3-phosphate; Na+; glycine; H2O; pyridoxine; L-leucine; L-isoleucine; Co2+; Zn2+; phosphate; L-glutamate; L-glutamine; L-asparagine; L-threonine; L-tryptophan; ammonia; CO2; L-alanine; D-ribose; H2; L-histidine; biotin; Mg2+; L-lysine; inosine; cob(I)alamin; nicotinamide.

Boundary reactions, cytosol, leaves the system: Biomass.